Loss of proteins required for interphase microtubule organization from the centrosome

Organism: Homo sapiens
Source: Reactome R-HSA-380284

In addition to recruiting proteins and complexes necessary for increased microtubule nucleation, centrosomal maturation involves the loss of proteins involved in interphase microtubule organization and centrosome cohesion (Casenghi et al., 2003; Mayor et al., 2002).
References, PMID: 11076968, 12852856, 12140259

Parent pathway: Centrosome maturation
Contains the pathways:
- Loss of Nlp from mitotic centrosomes

Steps:

Reaction 1: Loss of C-Nap-1 from centrosomes
centrosome -> CEP250 + cNAP-1 depleted centrosome
Compartment: cytosol
The centrosomal protein C-Nap1 is thought to play an important role in centrosome cohesion during interphase (Fry et al.,1998). At the onset of mitosis, when centrosomes separate to form the bipolar spindle, C-Nap1 dissociates (Mayor et al., 2000). Dissociation of C-Nap1 from mitotic centrosomes appears to be regulated by phosphorylation (Mayor et al. 2002).
Where:
  centrosome = complex of ALMS1, Cep290, Cep57, SSNA1, NINL, DYNLL1, PCM1, CEP250, NEK2, PRKACA, TUBA1A, TUBB4A, DCTN3, TUBA4A, TUBG1, Cep152, OFD1, TUBB4B, FOP (CEP43), YWHAG, Cep192, Cep78, CDK5RAP2, SFI1, AKAP9, Cep72, CSNK1E, NDE1, CCP110, Cep164, CPAP, Cep76, PCNT, Cep41, DYNC1I2, CSNK1D, SDCCAG8, Cep63, Cep131, NEDD1, Clasp1, CDK1, PLK4, PRKAR2B, ODF2, Cep135, DCTN1-2, CETN2, PLK1, MAPRE1, CKAP5, YWHAE, TUBB, DCTN2, HSP90AA1(2-732), HAUS complex, ACTR1A, DYNC1H1, CNTRL, PPP2R1A, PAFAH1B1, Cep70
  HAUS complex = complex of HAUS5, HAUS6, HAUS1, HAUS3, HAUS8, HAUS2, HAUS4, HAUS7
  cNAP-1 depleted centrosome = complex of ALMS1, Cep290, Cep57, SSNA1, NINL, DYNLL1, PCM1, NEK2, PRKACA, TUBA1A, TUBB4A, DCTN3, TUBA4A, TUBG1, Cep152, OFD1, TUBB4B, FOP (CEP43), YWHAG, Cep192, Cep78, CDK5RAP2, SFI1, AKAP9, Cep72, CSNK1E, NDE1, CCP110, Cep164, CPAP, Cep76, PCNT, Cep41, DYNC1I2, CSNK1D, SDCCAG8, Cep63, Cep131, NEDD1, Clasp1, CDK1, PLK4, PRKAR2B, ODF2, Cep135, DCTN1-2, CETN2, PLK1, MAPRE1, CKAP5, YWHAE, TUBB, DCTN2, HSP90AA1(2-732), HAUS complex, ACTR1A, DYNC1H1, CNTRL, PPP2R1A, PAFAH1B1, Cep70
References, PMID: 11076968, 9647649, 12140259

Genes (sub-pathways included) (69): ACTR1A, AKAP9, ALMS1, CCP110, CDK1, CDK5RAP2, CEP131, CEP135, CEP152, CEP164, CEP192, CEP250, CEP290, CEP41, CEP43, CEP57, CEP63, CEP70, CEP72, CEP76, CEP78, CETN2, CKAP5, CLASP1, CNTRL, CPAP, CSNK1D, CSNK1E, DCTN1, DCTN2, DCTN3, DYNC1H1, DYNC1I2, DYNLL1, HAUS1, HAUS2, HAUS3, HAUS4, HAUS5, HAUS6, HAUS7, HAUS8, HSP90AA1, MAPRE1, NDE1, NEDD1, NEK2, NINL, ODF2, OFD1, PAFAH1B1, PCM1, PCNT, PLK1, PLK4, PPP2R1A, PRKACA, PRKAR2B, SDCCAG8, SFI1, SSNA1, TUBA1A, TUBA4A, TUBB, TUBB4A, TUBB4B, TUBG1, YWHAE, YWHAG